Organism: Pseudomonas fluorescens (strain SBW25)

Sub-pathway: dimethylallyl diphosphate from (2E)-4-hydroxy-3-methylbutenyl diphosphate
Step 1 of 1: 4-hydroxy-3-methylbut-2-enyl diphosphate reductase, gene ispH (PFLU_0771), UniProt C3KDX7, EC 1.17.7.4
  isopentenyl diphosphate + 2 oxidized [2Fe-2S]-[ferredoxin] + H2O = (2E)-4-hydroxy-3-methylbut-2-enyl diphosphate + 2 reduced [2Fe-2S]-[ferredoxin] + 2 H(+) [RHEA:24488]
  dimethylallyl diphosphate + 2 oxidized [2Fe-2S]-[ferredoxin] + H2O = (2E)-4-hydroxy-3-methylbut-2-enyl diphosphate + 2 reduced [2Fe-2S]-[ferredoxin] + 2 H(+) [RHEA:24825]
  Cofactors: [4Fe-4S] cluster
  Evidence for the pathway: by sequence model

Pathway: dimethylallyl diphosphate biosynthesis (isoprenoid biosynthesis) in Pseudomonas fluorescens (strain SBW25).
